One subsystem of Scott2024 - Genome-scale metabolic model of Clostridium luticellarii (BioModels MODEL2411260001), a genome-scale metabolic model of Clostridium luticellarii: 2 reactions and 2 genes.
The model assigns no subsystems; reactions are grouped by the KEGG pathway of their KEGG reaction, so a group may be only a fragment of its pathway.

1. Acetolactate synthase, EC 2.2.1.6
   H+ + 2 Pyruvate => (S)-2-Acetolactate + CO2  (cytosol)
   Genes: CLJU_RS11515

2. Acetolactate decarboxylase, EC 4.1.1.5
   (S)-2-Acetolactate + H+ => R Acetoin + CO2  (cytosol)
   Genes: CLJU_RS04120

Subsystem: C5-Branched dibasic acid metabolism